A compound

[Properties]
  Formula: C10H14
  Exact mass: 134.1096
  Mol weight: 134.2182

The compound described above: n-Butylbenzene
KEGG compound C18150

[Cross-references]
  CAS: 104-51-8
  PubChem: 96024367
  ChEBI: 44194
  PDB-CCD: N4B[PDBj]
  NIKKAJI: J5.032F
